Organism: Bacteria and Archaea
Source: COG database 2024

Orthologous groups:
- HemL: Glutamate-1-semialdehyde aminotransferase (COG0001; category coenzyme transport and metabolism; PMID 2045363; PDB 2CFB)
- GlnS: Glutamyl- or glutaminyl-tRNA synthetase (COG0008; category translation, ribosomal structure and biogenesis; PMID 9562563; PDB 1EUQ)
- HemB: Delta-aminolevulinic acid dehydratase, porphobilinogen synthase (COG0113; category coenzyme transport and metabolism; PDB 1I8J)
- HemC: Porphobilinogen deaminase (COG0181; category coenzyme transport and metabolism; PDB 1AH5)
- HemH: Protoheme ferro-lyase (ferrochelatase) (COG0276; category coenzyme transport and metabolism; PDB 1AK1)
- HemA: Glutamyl-tRNA reductase (COG0373; category coenzyme transport and metabolism; PDB 2XOE)
- HemE: Uroporphyrinogen-III decarboxylase HemE (COG0407; category coenzyme transport and metabolism; PDB 2DG5)
- HemF: Coproporphyrinogen-III oxidase HemH, oxygen-dependent (COG0408; category coenzyme transport and metabolism; PDB 3E8J)
- HemN: Coproporphyrinogen-III oxidase HemN  (oxygen-independent) or related Fe-S oxidoreductase (COG0635; category coenzyme transport and metabolism; PDB 1OLT)
- FldA: Flavodoxin (COG0716; category energy production and conversion; PDB 1AG9)
- HemY: Protoporphyrinogen oxidase HemY/PPOX (COG1232; category coenzyme transport and metabolism; PDB 3LOV)
- HemD: Uroporphyrinogen-III synthase (COG1587; category coenzyme transport and metabolism; PDB 1JR2)
- CysG2: Siroheme synthase (precorrin-2 oxidase/ferrochelatase domain) (COG1648; category coenzyme transport and metabolism; PDB 1PJQ)

Pathway or functional system: Heme biosynthesis
